Disease: Pneumothorax
KEGG disease H01110
Category: Respiratory system disease

Pneumothorax is defined as air or gas accumulated in the pleural space and can be classified as spontaneous or traumatic. Traumatic pneumothorax includes iatrogenic cases caused during procedures such as pacemaker insertion. Spontaneous pneumothorax can be subclassified as primary or secondary. Primary spontaneous pneumothorax (PSP), which is defined as a pneumothorax without underlying lung disease, predominantly occurs in young, thin males. It is usually caused by ruptured pleural blebs or bullae. Approximately 10% of patients with PSP have a positive family history. Gene mutations in folliculin (FLCN) have been found.

[Genes]
FLCN (folliculin)

[Pathways]
mTOR signaling pathway (hsa04150)

[Classification]
Human diseases in ICD-11 classification > 12 Diseases of the respiratory system > Pleural, diaphragm or mediastinal disorders > CB21  Pneumothorax

[Comment]
PSP might be associated with some congenital disorders such as Marfan syndrome [DS:H00653].

[Cross-references]
ICD-11: CB21
OMIM: 173600

[References]
Grundy S et al. Primary spontaneous pneumothorax: a diffuse disease of the pleura. Respiration 83:185-9 (2012) PMID:22343477 [description, environmental factor]
Ren HZ et al. Mutation analysis of the FLCN gene in Chinese patients with sporadic and familial isolated primary spontaneous pneumothorax. Clin Genet 74:178-83 (2008) PMID:18505456 [FLCN]
